# S-adenosyl-L-methionine:8-amino-8-demethylriboflavin N-methyltransferase
KEGG reaction R11779

[Equation]
S-Adenosyl-L-methionine + 8-Amino-8-demethylriboflavin <=> S-Adenosyl-L-homocysteine + 8-Demethyl-8-(methylamino)riboflavin

[Compounds]
- S-Adenosyl-L-methionine (C00019, C15H22N6O5S)
- S-Adenosyl-L-homocysteine (C00021, C14H20N6O5S)
- 8-Amino-8-demethylriboflavin (C21646, C16H19N5O6)
- 8-Demethyl-8-(methylamino)riboflavin (C21648, C17H21N5O6)

[Substrate-product pairs]
- S-Adenosyl-L-methionine / S-Adenosyl-L-homocysteine (RC00003)
- 8-Amino-8-demethylriboflavin / 8-Demethyl-8-(methylamino)riboflavin (RC00335)

[Pathways]
- Biosynthesis of various antibiotics (map00998)
- Metabolic pathways (map01100)
- Biosynthesis of secondary metabolites (map01110)

[Modules]
- Roseoflavin biosynthesis, FMN => roseoflavin (M00890)

[Enzymes]
- 8-amino-8-demethylriboflavin N,N-dimethyltransferase (EC 2.1.1.343)

[Orthologs]
- 8-amino-8-demethylriboflavin N,N-dimethyltransferase (rosA, K22269)

[Comment]
- the first step of two-step reaction (see R11778, R11779+R11780)
- subsequently R11780

[Cross-references]
- RHEA: 53419
